Reaction: 3-diphospho-1D-myo-inositol 1,2,4,5,6-pentakisphosphate (MNXM1371916) + H(+) (MNXM1) + ATP (MNXM3) = ADP (MNXM40333) + 3,5-bis(diphospho)-1D-myo-inositol 1,2,4,6-tetrakisphosphate (MNXM8094)
Mass and charge balanced.
Compounds:
- 3-diphospho-1D-myo-inositol 1,2,4,5,6-pentakisphosphate (MNXM1371916; chebi:140374), C6H6O27P7, charge -13, SMILES O=P([O-])([O-])O[C@@H]1[C@@H](OP(=O)([O-])[O-])[C@H](OP(=O)([O-])[O-])[C@@H](OP(=O)([O-])OP(=O)([O-])[O-])[C@@H](OP(=O)([O-])[O-])[C@H]1OP(=O)([O-])[O-]
- H(+) (MNXM1; mnx:PROTON), H, charge 1, SMILES [H+]
- ATP (MNXM3; chebi:30616), C10H12N5O13P3, charge -4, SMILES NC1=NC=NC2=C1N=CN2[C@@H]1O[C@H](COP(=O)([O-])OP(=O)([O-])OP(=O)([O-])[O-])[C@@H](O)[C@H]1O
- ADP (MNXM40333; chebi:456216), C10H12N5O10P2, charge -3, SMILES NC1=NC=NC2=C1N=CN2[C@@H]1O[C@H](COP(=O)([O-])OP(=O)([O-])[O-])[C@@H](O)[C@H]1O
- 3,5-bis(diphospho)-1D-myo-inositol 1,2,4,6-tetrakisphosphate (MNXM8094; chebi:140372), C6H7O30P8, charge -13, SMILES O=P([O-])([O-])O[C@H]1[C@H](OP(=O)([O-])[O-])[C@@H](OP(=O)([O-])OP(=O)([O-])[O-])[C@H](OP(=O)([O-])[O-])[C@@H](OP(=O)([O-])OP(=O)([O-])O)[C@H]1OP(=O)([O-])[O-]

The same reaction in each source database:
- MetaCyc: 1D-myo-inositol 3-diphosphate 1,2,4,5,6-pentakisphosphate + ATP = 3,5-bisdiphosphoinositol-1D-myo-inositol 2,3,4,6-tetrakisphosphate + ADP + H+
- ModelSEED: ATP + 3-PP-InsP5 = ADP + 3,5-bisdiphosphoinositol-1D-myo-inositol (2,3,4,6)tetrakisphosphate

Names: RXN-10973.c; RXN-10973.n; diphosphoinositol-pentakisphosphate 1-kinase
EC numbers: 2.7.4.24 (diphosphoinositol-pentakisphosphate 1-kinase)
Source identifiers: MetaCyc RXN-10973, ModelSEED rxn21271, ModelSEED rxn21272
MetaNetX MNXR143793
